Organism: Homo sapiens
Assembly: Homotrimer.

Components:
- COL14A1 (Collagen alpha-1(XIV) chain, UniProt Q05707), 3 copies

Evidence: biological system reconstruction evidence based on inference from background scientific knowledge used in manual assertion (ECO:0005547)
References: PMID 1916105, PMID 17876790

Complex: Collagen type XIV trimer
Complex Portal accession: CPX-1755
Also called: Type XIV collagen

Fibril-associated collagen with interrupted triple helices (FACIT) which appear to play an adhesive role by integrating collagen bundles. It is probably associated with the surface of interstitial collagen fibrils via COL1. The COL2 domain may then serve as a rigid arm which sticks out from the fibril and protrudes the large N-terminal globular domain into the extracellular space, where it might interact with other matrix molecules or cell surface receptors

Properties: Triple-helices consisting of about 1000 amino acids per chain forming a coiled coil structure. Each polypeptide forms a left-handed helix in which every third residue, glycine, comes into the centre of the superhelix.

Gene Ontology: collagen binding (GO:0005518); collagen type XIV trimer (GO:0005596); extracellular matrix structural constituent (GO:0005201)